Reaction: CMP + 2 H(+) + Phosphatidylserine (didodecanoyl, n-C12:0) = CDP-1,2-didodecanoylglycerol + L-serine
Mass and charge balanced.

The same reaction in each source database:
- BiGG: CMP C9H12N3O8P + H+ + Phosphatidylserine (didodecanoyl, n-C12:0) = CDP-1,2-didodecanoylglycerol + L-Serine

Names: Phosphatidylserine syntase (n-C12:0); CDP-diacylglycerol--serine O-phosphatidyltransferase
EC numbers: 2.7.8.8 (CDP-diacylglycerol--serine O-phosphatidyltransferase)
Source identifiers: BiGG PSSA120
MetaNetX MNXR103266
